Nodoventricular Orthodromic Re-Entrant Tachycardia Mimicking Slow/Fast Atrioventricular Nodal Re-Entrant Tachycardia
Nodoventricular Orthodromic Re-Entrant Tachycardia Mimicking Slow/Fast Atrioventricular Nodal Re-Entrant Tachycardia. Daiki Yamashita, et al. JACC Case Rep. 2026 May 13;31(19). PMC13184891, F0

Electrophysiological Tracing During Ventricular Overdrive Pacing, Laddergram, and Schematic Illustration From This CaseAVN = atrioventricular node; AVNRT = atrioventricular nodal re-entrant tachycardia; cNVP = concealed nodoventricular pathway; CS = coronary sinus; FP = fast pathway; LBB = left bundle branch; NV-ORT = nodoventricular orthodromic re-entrant tachycardia; RBB = right bundle branch; RV = right ventricle; SP = slow pathway; VA = ventriculoatrial
